Apoptosis Network (SBML model, repository sybila/biodivine-boolean-models) (part 1 of 2)

Publication: PMID 19422837

To understand the design principles of the molecular interaction network associated with the irreversibility of cell apoptosis and the stability of cell surviving, we constructed a Boolean network integrating both the intrinsic and extrinsic pro-apoptotic pathways with pro-survival signal transduction pathways. We performed statistical analyses of the dependences of cell fate on initial states and on input signals. The analyses reproduced the well-known pro- and anti-apoptotic effects of key external signals and network components. We found that the external GF signal by itself did not change the apoptotic ratio from randomly chosen initial states when there is no external TNF signal, but can significantly offset apoptosis induced by the TNF signal. While a complete model produces the expected irreversibility of the apoptosis process, alternative models missing one or more of four selected inter-component connections indicate that the feedback loops directly involving the caspase 3 are essential for maintaining irreversibility of apoptosis. The feedback loops involving P53 showed compensating effects when those involving caspase 3 have been removed. The GF signal significantly increases the stability of the surviving states of the network. The apoptosis network seems to use different modules by design to control the irreversibility of the apoptosis process and the stability of the surviving states. Such a design may accommodate the needed plasticity for the network to adapt to different cellular environments: depending on the strength of external pro-surviving signals, apoptosis can be induced either easily or difficultly by pro-apoptotic signal of varying strengths, but proceed with invariable irreversibility.

Compartments: extracellular; cytosol

Species
- GF [extracellular]: symbol S_25; fixed
- TNF [extracellular]: symbol S_29; fixed
- PIP3 [cytosol]: symbol S_1; initial 0; levels 0-1. Phosphatidylinositol Triphosphate PubChem ID:
- GFR [cytosol]: symbol S_2; initial 0; levels 0-1. Represents "growth family receptors" in the Apoptosis Network [1].
- Cas7 [cytosol]: symbol S_3; initial 0; levels 0-1. Caspase 7, apoptosis-related cysteine peptidase [Homo sapiens
- PTEN [cytosol]: symbol S_4; initial 0; levels 0-1. Phosphatase and tensin homolog
- TNFR2 [cytosol]: symbol S_5; initial 0; levels 0-1. Tumor necrosis factor receptor superfamily, member 1B [Homo sapiens (human)]
- PIP2 [cytosol]: symbol S_6; initial 0; levels 0-1. Phosphatidylinositol-4,5-biphosphate Molecular Formula: C9
- Apaf1 [cytosol]: symbol S_7; initial 0; levels 0-1. Apoptotic peptidase activating factor 1 [Homo sapiens(human)] Uniprot ID: O14727
- TRAF2 [cytosol]: symbol S_8; initial 0; levels 0-1. TNF receptor-associated factor 2 [Homo sapiens(human)]
- TRAF [cytosol]: symbol S_9; initial 0; levels 0-1. TNF receptor-associated factor 1 [Homo sapiens(human)]
- TNFR1 [cytosol]: symbol S_10; initial 0; levels 0-1. Tumor necrosis factor receptor superfamily, member 1A [Homo sapiens (human)]
- MEKK1 [cytosol]: symbol S_11; initial 0; levels 0-1. Mitogen-activated protein kinase kinase kinase 1, E3 ubiquitin protein ligase UniProt ID: Q13233
- IKK [cytosol]: symbol S_12; initial 0; levels 0-1. Inhibitor of kappa light polypeptide gene enhancer in B-cells, kinase beta [Homo sapiens(human)]
- TRADD [cytosol]: symbol S_13; initial 0; levels 0-1. TNFRSF1A-associated via death domain [Homo sapiens (human)]
- cFLIP [cytosol]: symbol S_14; initial 0; levels 0-1. CASP8 and FADD-like apoptosis regulator [Homo sapiens(human)]
- Mito [cytosol]: symbol S_15; initial 0; levels 0-1. Represents the release of apoptotic signals from the mitochondria [1].
- IkB [cytosol]: symbol S_16; initial 0; levels 0-1. Represents the inhibitor of nuclear factor kappa-B. Inhibitor of nuclear factor kappa-B kinase subunit beta UniProt ID: O14920 Gene Name:&nb
- RIP [cytosol]: symbol S_17; initial 0; levels 0-1. Receptor (TNFRSF)-interacting serine-threonine kinase 1 [Homo sapiens(human)]
- JNK [cytosol]: symbol S_18; initial 0; levels 0-1. Mitogen-activated protein kinase 8 [Homo sapiens (human)]
- NIK [cytosol]: symbol S_19; initial 0; levels 0-1. Mitogen-activated protein kinase kinase kinase 14 [Homo sapiens(human)] UniProt ID: Q99558
- DNADamageEvent [cytosol]: symbol S_20; initial 0; levels 0-1. Represents damage to DNA [1].
- JNKK [cytosol]: symbol S_21; initial 0; levels 0-1. Mitogen-activated protein kinase kinase 4 [Homo sapiens (human)]
- NFkB [cytosol]: symbol S_22; initial 0; levels 0-1. Referring to p65(RelA):p50 heterodimers in this context [1]. Nuclear factor
- AKT [cytosol]: symbol S_23; initial 0; levels 0-1.
- BclX [cytosol]: symbol S_24; initial 0; levels 0-1. BCL2-like 1 [Homo sapiens (human)]
- A20 [cytosol]: symbol S_26; initial 0; levels 0-1. AN1-type zinc finger protein 5 UniProt ID: O76080 alternative names:
- Cas3 [cytosol]: symbol S_27; initial 0; levels 0-1. Caspase 3, apoptosis-related cysteine peptidase [Homo sapiens
- Cas8 [cytosol]: symbol S_28; initial 0; levels 0-1. Caspase 8, apoptosis-related cysteine peptidase [Homo sapiens(human)]
- Apoptosis [cytosol]: symbol S_30; initial 0; levels 0-1. programmed cell death
- Cas6 [cytosol]: symbol S_31; initial 0; levels 0-1. Caspase 6, apoptosis-related cysteine peptidase [Homo sapiens